Adenosylmethionine-8-amino-7-oxononanoate aminotransferase (bioA, b0774, UniProt P12995); also called 7,8-diamino-pelargonic acid aminotransferase, DAPA AT, DAPA aminotransferase, Diaminopelargonic acid synthase

Organism: Escherichia coli K-12 MG1655
EC: 2.6.1.62
Location: Cytoplasm
General function: Involved in transaminase activity
Specific function: Catalyzes the transfer of the alpha-amino group from S- adenosyl-L-methionine (SAM) to 7-keto-8-aminopelargonic acid (KAPA) to form 7,8-diaminopelargonic acid (DAPA). It is the only animotransferase known to utilize SAM as an amino donor

Reactions
8-Amino-7-oxononanoate + S-adenosyl-L-methionine => a sulfurated [sulfur carrier] + 7,8-Diaminononanoate

Metabolites
7,8-Diaminononanoate; 8-Amino-7-oxononanoate; a sulfurated [sulfur carrier]; S-Adenosyl-4-methylthio-2-oxobutanoate; S-Adenosylmethionine

Gene Ontology
Function: adenosylmethionine-8-amino-7-oxononanoate transaminase activity; binding; catalytic activity; cofactor binding; pyridoxal phosphate binding; transaminase activity; transferase activity; transferase activity, transferring nitrogenous groups
Process: biotin biosynthetic process; biotin metabolic process; metabolic process; small molecule metabolic process; vitamin metabolic process; water-soluble vitamin metabolic process

References
PMID 6456358, PMID 9278503, PMID 12379100, PMID 16738553, PMID 10452893, PMID 16042602, PMID 3058702, PMID 14756557, PMID 12218056, PMID 1092682, PMID 1092681